Pathway: AMP biosynthesis via de novo pathway
Organism: Leuconostoc mesenteroides subsp. mesenteroides (strain ATCC 8293 / DSM 20343 / BCRC 11652 / CCM 1803 / JCM 6124 / NCDO 523 / NBRC 100496 / NCIMB 8023 / NCTC 12954 / NRRL B-1118 / 37Y)

Class: Purine metabolism

Sub-pathway: AMP from IMP
Step 1 of 2: Adenylosuccinate synthetase, gene purA (LEUM_1460), UniProt Q03W69, EC 6.3.4.4
  IMP + L-aspartate + GTP = N(6)-(1,2-dicarboxyethyl)-AMP + GDP + phosphate + 2 H(+) [RHEA:15753]
  Cofactors: Mg(2+)
  Location: Cytoplasm
  Function: Plays an important role in the de novo pathway of purine nucleotide biosynthesis. Catalyzes the first committed step in the biosynthesis of AMP from IMP.
  Evidence for the pathway: by sequence model
